Pathway figure: Proposed models for caspase-11-mediated regulation of osteoclastogenesis
Paper: Non-pyroptotic caspase-11 activity regulates osteoclastogenesis and pathological bone loss. Xianyu Piao, et al. Cell Death Differ. 2025 Oct 22;33(4). PMC13076654, F8
Text mining of the figure suggests these Homo sapiens genes: NLRP3, CASP1, GSDMD, NFATC1, PARP1, OSCAR, CTSK
Text mining of the figure suggests these Mus musculus genes: Nlrp3, Casp1, Il1, Gsdmd, Nfatc1, Parp1, Oscar, Ctsk

Caption: a Indirect regulation via the non-canonical caspase-11 inflammasome. Caspase-11 indirectly promotes osteoclastogenesis by activating the non-canonical inflammasome. This activation facilitates pyroptosis and/or IL-1β secretion in cooperation with canonical inflammasome components, such as NLRP3. The resulting inflammatory milieu enhances osteoclast differentiation. b Direct regulation independent of inflammasome activation. In this pathway, RANKL stimulation upregulates the expression and activity of caspase-11 in pre-OCs, leading to its nuclear translocation. Once in the nucleus, caspase-11 cleaves PARP1, a suppressor of osteoclastogenesis, thereby directly promoting osteoclast differentiation. This pathway operates independently of the non-canonical inflammasome. Abbreviations: ASC apoptosis-associated speck-like protein containing a CARD, Ctsk cathepsin K, DAMPs damage-associated molecular patterns, GSDMD gasdermin D, Mmp-9 matrix metalloproteinase-9, NF-κB nuclear factor κB, NFATc1 nuclear factor of activated T-cells, cytoplasmic 1, NLRP3 NLR family pyrin domain containing 3, Oscar osteoclast-associated Ig-like receptor, PAMPs pathogen-associated molecular patterns, PARP1 poly (ADP-ribose) polymerase 1, Pre-OCs pre-osteoclasts, TLRs toll-like receptors, Trap tartrate-resistant acid phosphatase
